A KEGG ortholog group

The ortholog described above: Chlorovirus HNH endonuclease
KEGG ortholog K27556
